gamma-secretase subunit APH-1
KEGG ortholog K06172
Symbol: APH1

## Pathways
Notch signaling pathway (map04330)
Cadherin signaling (map04519)
Alzheimer disease (map05010)

## Genes in model organisms
Homo sapiens (human): APH1A, APH1B
Mus musculus (house mouse): Aph1b, Aph1a, Aph1c
Drosophila melanogaster (fruit fly): aph-1
Caenorhabditis elegans (nematode): aph-1
Arabidopsis thaliana (thale cress): AT2G31440
Rattus norvegicus (rat): Aph1b, Aph1a, Aph1bl2
Danio rerio (zebrafish): aph1b, zgc:114200
Oryza sativa japonica (Japanese rice): 4328988

## References
Lee SF et al. Mammalian APH-1 interacts with presenilin and nicastrin and is required for intramembrane proteolysis of amyloid-beta precursor protein and Notch. J Biol Chem 277:45013-9 (2002) doi:10.1074/jbc.M208164200
